Doxorubicin (part 2 of 10)
Mus musculus, Comparative Toxicogenomics Database, MeSH D004317

- ABCB1B protein affects the transport of Doxorubicin (PMID 16611851)
- [Curcumin results in decreased expression of ABCB1B protein] which results in increased susceptibility to Doxorubicin (PMID 18006147)
- Lipopolysaccharides affects the reaction [ABCB1B protein results in increased secretion of Doxorubicin] (PMID 15778272)
- ABCC1 gene mutant form promotes the reaction [Doxorubicin results in increased cleavage of CASP3 protein] (PMID 26822305)
- ABCC1 gene mutant form promotes the reaction [Doxorubicin results in increased cleavage of PARP1 protein] (PMID 26822305)
- ABCC1 gene mutant form promotes the reaction [Doxorubicin results in increased expression of GCLC protein] (PMID 26822305)
- ABCC1 gene mutant form promotes the reaction [Doxorubicin results in increased expression of GCLM protein] (PMID 26822305)
- ABCC1 gene mutant form results in increased susceptibility to Doxorubicin (PMID 26822305)
- ABCC1 gene results in decreased susceptibility to Doxorubicin (PMID 26822305)
- ABCC1 protein results in decreased susceptibility to Doxorubicin (PMID 16289015, 8649356)
- ABCC1 results in decreased susceptibility to Doxorubicin (PMID 8968083)
- [copper (N-2-hydroxyacetophenone)glycinate results in decreased expression of ABCC1 protein] which results in increased susceptibility to Doxorubicin (PMID 16289015)
- Doxorubicin inhibits the reaction [Lovastatin results in increased expression of ABCC1 mRNA] (PMID 22712078)
- Doxorubicin promotes the reaction [ABCC1 gene mutant form results in decreased expression of SOD3 mRNA] (PMID 26822305)
- Doxorubicin promotes the reaction [ABCC1 gene mutant form results in decreased expression of SOD3 protein] (PMID 26822305)
- ABCC2 protein affects the transport of Doxorubicin (PMID 16611851)
- [Doxorubicin co-treated with Dexrazoxane] results in increased expression of ACAA2 mRNA (PMID 26873546)
- [Doxorubicin co-treated with Dexrazoxane] results in decreased expression of ACAD9 mRNA (PMID 26873546)
- [Doxorubicin co-treated with MT2A protein] results in decreased expression of ACADL protein (PMID 16144979)
- SIRT6 protein inhibits the reaction [Doxorubicin results in decreased expression of ACADL mRNA] (PMID 38395252)
- sodium nitrate inhibits the reaction [Doxorubicin results in increased expression of ACADL protein] (PMID 21251210)
- [Doxorubicin co-treated with Dexrazoxane] results in increased expression of ACADM mRNA (PMID 26873546)
- SIRT6 protein inhibits the reaction [Doxorubicin results in decreased expression of ACADM mRNA] (PMID 38395252)
- [Docetaxel co-treated with Doxorubicin] results in decreased expression of ACO2 protein (PMID 20457137)
- [Doxorubicin co-treated with Dexrazoxane] results in decreased expression of ACOT10 mRNA (PMID 26873546)
- [Doxorubicin co-treated with Dexrazoxane] results in decreased expression of ACOT9 mRNA (PMID 26873546)
- Doxorubicin results in increased expression of and results in increased phosphorylation of ACSL4 protein (PMID 38984448)
- protosappanin A inhibits the reaction [Doxorubicin results in increased expression of ACSL4 mRNA] (PMID 38984448)
- protosappanin A inhibits the reaction [Doxorubicin results in increased expression of ACSL4 protein] (PMID 38984448)
- protosappanin A inhibits the reaction [Doxorubicin results in increased expression of and results in increased phosphorylation of ACSL4 protein] (PMID 38984448)
- Doxorubicin affects the reaction [SIRT1 protein affects the acetylation of ACSS1 protein] (PMID 31768571)
- [Doxorubicin co-treated with Dexrazoxane] results in increased expression of ACSS1 mRNA (PMID 26873546)
- DMD protein affects the reaction [Doxorubicin results in decreased expression of ACTA1 mRNA] (PMID 17888722)
- CDKN1A gene mutant form inhibits the reaction [Doxorubicin results in increased expression of ACTA2 protein] (PMID 21920376)
- Niclosamide inhibits the reaction [Doxorubicin results in increased expression of ACTA2 protein] (PMID 28318631)
- sodium nitrate inhibits the reaction [Doxorubicin results in increased expression of ACTC1 protein] (PMID 21251210)
- Folic Acid inhibits the reaction [Doxorubicin results in decreased expression of ADAM4 mRNA] (PMID 28608983)
- [[MT1 protein co-treated with MT2 protein] affects the susceptibility to Doxorubicin] which affects the expression of ADCY7 mRNA (PMID 21040762)
- GRK2 promotes the reaction [Doxorubicin results in decreased expression of ADH1 mRNA] (PMID 39914624)
- GRK2 promotes the reaction [Doxorubicin results in decreased expression of ADH1 protein] (PMID 39914624)
- [[MT1 protein co-treated with MT2 protein] affects the susceptibility to Doxorubicin] which affects the expression of ADIPOQ mRNA (PMID 21040762)
- ADRB1 affects the susceptibility to Doxorubicin (PMID 16458323)
- ADRB2 affects the susceptibility to Doxorubicin (PMID 16458323)
- sodium nitrate inhibits the reaction [Doxorubicin results in decreased expression of AFP protein] (PMID 21251210)
- [[MT1 protein co-treated with MT2 protein] affects the susceptibility to Doxorubicin] which affects the expression of AHNAK2 mRNA (PMID 21040762)
- [Doxorubicin co-treated with Dexrazoxane] results in increased expression of AK4 mRNA (PMID 26873546)
- [[MT1 protein co-treated with MT2 protein] affects the susceptibility to Doxorubicin] which affects the expression of AK4 mRNA (PMID 21040762)
- 6-chloro-2,3,4,9-tetrahydro-1H-carbazole-1-carboxamide inhibits the reaction [Resveratrol inhibits the reaction [Doxorubicin results in decreased phosphorylation of AKT1 protein]] (PMID 26450947)
- BDKRB1 protein affects the reaction [Doxorubicin results in decreased phosphorylation of and results in decreased activity of AKT1 protein] (PMID 18627295)
- Carbon Monoxide inhibits the reaction [Doxorubicin results in decreased phosphorylation of AKT1 protein] (PMID 18037988)
- Doxorubicin results in decreased activity of and results in decreased phosphorylation of AKT1 protein (PMID 18948619)
- Doxorubicin results in decreased phosphorylation of and results in decreased activity of AKT1 protein (PMID 18627295)
- Doxorubicin results in decreased phosphorylation of and results in decreased expression of AKT1 protein (PMID 19801490)
- Genistein inhibits the reaction [Doxorubicin results in decreased phosphorylation of AKT1 protein] (PMID 30734460)
- HSPB6 inhibits the reaction [Doxorubicin results in decreased activity of and results in decreased phosphorylation of AKT1 protein] (PMID 18948619)
- NRG1 protein affects the reaction [Doxorubicin affects the phosphorylation of AKT1 protein] (PMID 15833803)
- NRG1 protein affects the reaction [Doxorubicin results in decreased phosphorylation of AKT1 protein] (PMID 19801490)
- OTUD7B protein inhibits the reaction [Doxorubicin results in decreased phosphorylation of AKT1 protein] (PMID 36639017)
- Resveratrol inhibits the reaction [Doxorubicin results in decreased phosphorylation of AKT1 protein] (PMID 26450947)
- sirtinol inhibits the reaction [Resveratrol inhibits the reaction [Doxorubicin results in decreased phosphorylation of AKT1 protein]] (PMID 26450947)
- Vincristine inhibits the reaction [Doxorubicin results in decreased phosphorylation of AKT1 protein] (PMID 18590705)
- [Hesperidin co-treated with Doxorubicin] results in increased expression of ALB protein (PMID 29481770)
- [Doxorubicin co-treated with Dexrazoxane] results in increased expression of ALDH4A1 mRNA (PMID 26873546)
- [Doxorubicin co-treated with Dexrazoxane] results in increased expression of ALDH6A1 mRNA (PMID 26873546)
- [Docetaxel co-treated with Doxorubicin] results in decreased expression of ALDOA protein (PMID 20457137)
- [Doxorubicin co-treated with MT2A protein] results in decreased expression of ALDOART1 protein (PMID 16144979)
- 3,3'-diindolylmethane inhibits the reaction [Doxorubicin results in increased activity of ALPL protein] (PMID 38327044)
- 3,8-dihydroxy-6H-dibenzo(b,d)pyran-6-one inhibits the reaction [Doxorubicin results in decreased expression of AMBRA1 protein] (PMID 39725191)
- CYP2J2 protein inhibits the reaction [Doxorubicin results in increased activity of ANKRD1 protein] (PMID 19429816)
- [Doxorubicin co-treated with Dexrazoxane] results in decreased expression of ANXA10 mRNA (PMID 26873546)
- [[MT1 protein co-treated with MT2 protein] affects the susceptibility to Doxorubicin] which affects the expression of APLNR mRNA (PMID 21040762)
- [[MT1 protein co-treated with MT2 protein] affects the susceptibility to Doxorubicin] which affects the expression of APOD mRNA (PMID 21040762)
- fuzi drug herbal inhibits the reaction [Doxorubicin results in increased expression of ARG2 mRNA] (PMID 36587877)
- [Huang Qi co-treated with fuzi drug herbal] inhibits the reaction [Doxorubicin results in increased expression of ARG2 mRNA] (PMID 36587877)
- Huang Qi inhibits the reaction [Doxorubicin results in increased expression of ARG2 mRNA] (PMID 36587877)
- ARIH1 mutant form results in increased susceptibility to Doxorubicin (PMID 25624349)
- [[MT1 protein co-treated with MT2 protein] affects the susceptibility to Doxorubicin] which affects the expression of ASPH mRNA (PMID 21040762)
- [Doxorubicin co-treated with Dexrazoxane] results in decreased expression of ASS1 mRNA (PMID 26873546)
- OTUD7B protein inhibits the reaction [Doxorubicin results in increased expression of ATG5 protein] (PMID 36639017)
- Sirolimus inhibits the reaction [OTUD7B protein inhibits the reaction [Doxorubicin results in increased expression of ATG5 protein]] (PMID 36639017)
- Doxorubicin results in increased phosphorylation of and results in increased activity of ATM protein (PMID 22242153)
- Resveratrol inhibits the reaction [Doxorubicin results in decreased expression of ATP2A2 protein] (PMID 23695218)
- sodium nitrate inhibits the reaction [Doxorubicin results in increased expression of ATP5F1B protein] (PMID 21251210)
- sodium nitrate inhibits the reaction [Doxorubicin results in increased expression of ATP5PD protein] (PMID 21251210)
- [Doxorubicin co-treated with Dexrazoxane] results in increased expression of ATP5PF mRNA (PMID 26873546)
- corosolic acid inhibits the reaction [Doxorubicin results in decreased expression of ATP6 mRNA] (PMID 34296331)
- [[MT1 protein co-treated with MT2 protein] affects the susceptibility to Doxorubicin] which affects the expression of AXIN1 mRNA (PMID 21040762)
- BACH1 protein affects the reaction [Doxorubicin results in decreased expression of FTH1 mRNA] (PMID 38573338)
- BACH1 protein affects the reaction [Doxorubicin results in decreased expression of FTH1 protein] (PMID 38573338)
- BACH1 protein affects the reaction [Doxorubicin results in decreased expression of GCLM mRNA] (PMID 38573338)
- BACH1 protein affects the reaction [Doxorubicin results in decreased expression of GCLM protein] (PMID 38573338)
- BACH1 protein affects the reaction [Doxorubicin results in decreased expression of GPX4 mRNA] (PMID 38573338)
- BACH1 protein affects the reaction [Doxorubicin results in decreased expression of GPX4 protein] (PMID 38573338)
- BACH1 protein affects the reaction [Doxorubicin results in decreased expression of NQO1 mRNA] (PMID 38573338)
- BACH1 protein affects the reaction [Doxorubicin results in decreased expression of NQO1 protein] (PMID 38573338)
- BACH1 protein affects the reaction [Doxorubicin results in increased expression of PTGS2 mRNA] (PMID 38573338)
- BACH1 protein affects the reaction [Doxorubicin results in increased expression of PTGS2 protein] (PMID 38573338)
- BACH1 protein affects the reaction [Doxorubicin results in increased expression of TFRC mRNA] (PMID 38573338)
- BACH1 protein affects the reaction [Doxorubicin results in increased expression of TFRC protein] (PMID 38573338)
- BACH1 protein affects the susceptibility to Doxorubicin (PMID 38573338)
- Carbon Monoxide inhibits the reaction [Doxorubicin results in decreased phosphorylation of BAD protein] (PMID 18037988)
- Doxycycline inhibits the reaction [Doxorubicin results in increased expression of BAD protein] (PMID 17673183)
- [Doxorubicin co-treated with Dexrazoxane] results in decreased expression of BAK1 mRNA (PMID 26873546)
- 3,8-dihydroxy-6H-dibenzo(b,d)pyran-6-one inhibits the reaction [Doxorubicin results in increased expression of BAX protein] (PMID 39725191)
- 6-chloro-2,3,4,9-tetrahydro-1H-carbazole-1-carboxamide inhibits the reaction [Resveratrol inhibits the reaction [Doxorubicin results in increased expression of BAX protein]] (PMID 25665036, 26450947)
- BDKRB1 protein affects the reaction [Doxorubicin results in increased expression of BAX protein] (PMID 18627295)
- Bosentan inhibits the reaction [Doxorubicin results in increased expression of BAX protein] (PMID 17974986)
- corosolic acid inhibits the reaction [Doxorubicin results in increased expression of BAX protein] (PMID 34296331)
- [Doxorubicin co-treated with Dexrazoxane] results in decreased expression of BAX mRNA (PMID 26873546)
- [Doxorubicin co-treated with PI103] results in increased activity of BAX protein (PMID 23300809)
- [Doxorubicin co-treated with Razoxane] results in increased expression of BAX protein (PMID 12714334)
- Doxorubicin promotes the reaction [Hesperidin results in increased expression of BAX mRNA] (PMID 29481770)
- Doxorubicin promotes the reaction [[HSPB1 protein modified form results in increased activity of TRP53 protein] which results in increased expression of BAX protein] (PMID 20363884)
- Doxycycline inhibits the reaction [Doxorubicin results in increased expression of BAX protein] (PMID 17673183)
- Exenatide inhibits the reaction [Doxorubicin results in increased expression of BAX mRNA] (PMID 30885636)
- Genistein inhibits the reaction [Doxorubicin results in increased expression of BAX protein] (PMID 30734460)
- GRK2 promotes the reaction [Doxorubicin results in increased expression of BAX protein] (PMID 39914624)
- HSF1 protein affects the reaction [Doxorubicin results in increased expression of BAX protein] (PMID 20363884)
- Nanotubes, Carbon promotes the reaction [Doxorubicin results in increased expression of BAX protein] (PMID 32068018)
- naringin inhibits the reaction [Doxorubicin results in decreased expression of BAX protein] (PMID 36811345)
- pifithrin inhibits the reaction [Doxorubicin results in increased expression of BAX mRNA] (PMID 14766674)
- PSMB10 protein inhibits the reaction [Doxorubicin results in increased expression of BAX protein] (PMID 25896364)
- PSMB8 protein inhibits the reaction [Doxorubicin results in increased expression of BAX protein] (PMID 25896364)
- PSMB9 protein inhibits the reaction [Doxorubicin results in increased expression of BAX protein] (PMID 25896364)
- Resveratrol inhibits the reaction [Doxorubicin results in increased expression of BAX protein] (PMID 22763982, 25665036, 26450947)
- rhodioloside inhibits the reaction [Doxorubicin results in increased expression of BAX mRNA] (PMID 24072175)
- SC-66 compound inhibits the reaction [SIRT4 protein inhibits the reaction [Doxorubicin results in increased expression of BAX protein]] (PMID 35134463)
- Sirolimus inhibits the reaction [SIRT4 protein inhibits the reaction [Doxorubicin results in increased expression of BAX protein]] (PMID 35134463)
- SIRT4 protein inhibits the reaction [Doxorubicin results in increased expression of BAX protein] (PMID 35134463)
- sirtinol inhibits the reaction [Resveratrol inhibits the reaction [Doxorubicin results in increased expression of BAX protein]] (PMID 25665036, 26450947)
- zinc chloride promotes the reaction [Doxorubicin results in increased expression of BAX mRNA] (PMID 19714248)
- zinc protoporphyrin inhibits the reaction [Resveratrol inhibits the reaction [Doxorubicin results in increased expression of BAX protein]] (PMID 22763982)
- [Zoledronic Acid co-treated with Doxorubicin] results in increased expression of BAX protein (PMID 19789217)
- zinc chloride promotes the reaction [Doxorubicin results in increased expression of BBC3 mRNA] (PMID 19714248)
- 3,8-dihydroxy-6H-dibenzo(b,d)pyran-6-one inhibits the reaction [Doxorubicin results in decreased expression of BCL2 protein] (PMID 39725191)
- BDKRB1 protein affects the reaction [Doxorubicin results in decreased expression of BCL2 protein] (PMID 18627295)
- corosolic acid inhibits the reaction [Doxorubicin results in decreased expression of BCL2 protein] (PMID 34296331)
- Doxorubicin inhibits the reaction [Quercetin results in decreased expression of BCL2 protein] (PMID 15538571)
- Doxorubicin promotes the reaction [Hesperidin results in decreased expression of BCL2 mRNA] (PMID 29481770)
- Doxycycline inhibits the reaction [Doxorubicin results in decreased expression of BCL2 protein] (PMID 17673183)
- Exenatide inhibits the reaction [Doxorubicin results in decreased expression of BCL2 mRNA] (PMID 30885636)
- Genistein inhibits the reaction [Doxorubicin results in decreased expression of BCL2 protein] (PMID 30734460)
- GRK2 promotes the reaction [Doxorubicin results in decreased expression of BCL2 protein] (PMID 39914624)
- Nanotubes, Carbon inhibits the reaction [Doxorubicin results in decreased expression of BCL2 protein] (PMID 32068018)
- naringin inhibits the reaction [Doxorubicin results in decreased expression of BCL2 protein] (PMID 36811345)
- PSMB10 protein inhibits the reaction [Doxorubicin results in decreased expression of BCL2 protein] (PMID 25896364)
- PSMB8 protein inhibits the reaction [Doxorubicin results in decreased expression of BCL2 protein] (PMID 25896364)
- PSMB9 protein inhibits the reaction [Doxorubicin results in decreased expression of BCL2 protein] (PMID 25896364)
- qiangxin promotes the reaction [Doxorubicin results in increased expression of BCL2 protein] (PMID 36805482)
- Resveratrol affects the reaction [Doxorubicin results in decreased expression of BCL2 protein] (PMID 36925030)
- Resveratrol inhibits the reaction [Doxorubicin results in decreased expression of BCL2 protein] (PMID 22763982)
- SC-66 compound inhibits the reaction [SIRT4 protein inhibits the reaction [Doxorubicin results in decreased expression of BCL2 protein]] (PMID 35134463)
- Sildenafil Citrate inhibits the reaction [Doxorubicin results in decreased expression of BCL2 protein] (PMID 15811867)
- Sirolimus inhibits the reaction [SIRT4 protein inhibits the reaction [Doxorubicin results in decreased expression of BCL2 protein]] (PMID 35134463)
- SIRT4 protein inhibits the reaction [Doxorubicin results in decreased expression of BCL2 protein] (PMID 35134463)
- Tadalafil inhibits the reaction [Doxorubicin results in decreased expression of BCL2 protein] (PMID 20543097)
- zinc chloride inhibits the reaction [Doxorubicin results in increased expression of BCL2 mRNA] (PMID 19714248)
- zinc protoporphyrin inhibits the reaction [Resveratrol inhibits the reaction [Doxorubicin results in decreased expression of BCL2 protein]] (PMID 22763982)
- [Zoledronic Acid co-treated with Doxorubicin] results in decreased expression of BCL2 protein (PMID 19789217)
- BCL2L1 protein results in decreased susceptibility to Doxorubicin (PMID 16439991)
- Doxycycline inhibits the reaction [Doxorubicin results in decreased expression of BCL2L1 protein] (PMID 17673183)
- Silymarin inhibits the reaction [Doxorubicin results in decreased expression of BCL2L1 protein] (PMID 20144634)
- [Doxorubicin co-treated with Dexrazoxane] results in decreased expression of BCL3 mRNA (PMID 26873546)
- DMD protein affects the reaction [Doxorubicin results in decreased expression of BDH1 mRNA] (PMID 17888722)
- [Doxorubicin co-treated with Dexrazoxane] results in increased expression of BDH1 mRNA (PMID 26873546)
- BDKRB1 protein affects the reaction [Doxorubicin results in decreased expression of NOS3 protein] (PMID 37409694)
- BDKRB1 protein affects the reaction [Doxorubicin results in increased expression of FABP4 protein] (PMID 37409694)
- BDKRB1 protein affects the reaction [Doxorubicin results in increased expression of GPT protein] (PMID 37409694)
- BDKRB1 protein affects the reaction [Doxorubicin results in increased expression of IL6 mRNA] (PMID 18627295)
- BDKRB1 protein affects the reaction [Doxorubicin results in increased expression of NOS2 protein] (PMID 37409694)
- BDKRB2 protein affects the reaction [Doxorubicin results in decreased expression of NOS3 protein] (PMID 37409694)
- BDKRB2 protein affects the reaction [Doxorubicin results in increased expression of FABP4 protein] (PMID 37409694)
- BDKRB2 protein affects the reaction [Doxorubicin results in increased expression of GPT protein] (PMID 37409694)
- BDKRB2 protein affects the reaction [Doxorubicin results in increased expression of NOS2 protein] (PMID 37409694)
- corosolic acid inhibits the reaction [Doxorubicin results in decreased expression of BECN1 protein] (PMID 34296331)
- PARP1 protein promotes the reaction [Doxorubicin results in increased expression of BECN1 mRNA] (PMID 19001878)
- PARP1 protein promotes the reaction [Doxorubicin results in increased expression of BECN1 protein] (PMID 19001878)
- SC-66 compound inhibits the reaction [SIRT4 protein inhibits the reaction [Doxorubicin results in increased expression of BECN1 protein]] (PMID 35134463)
- Sirolimus inhibits the reaction [SIRT4 protein inhibits the reaction [Doxorubicin results in increased expression of BECN1 protein]] (PMID 35134463)
- SIRT4 protein inhibits the reaction [Doxorubicin results in increased expression of BECN1 protein] (PMID 35134463)
- BFAR protein results in decreased susceptibility to Doxorubicin (PMID 18805781)
- DMD protein affects the reaction [Doxorubicin results in decreased expression of BGN mRNA] (PMID 17888722)
- [Doxorubicin co-treated with Dexrazoxane] results in decreased expression of BID mRNA (PMID 26873546)
- Doxorubicin promotes the reaction [thymoquinone results in decreased expression of BIRC5 protein] (PMID 34605108)
- thymoquinone promotes the reaction [Doxorubicin results in decreased expression of BIRC5 protein] (PMID 34605108)
- Doxorubicin affects the reaction [SIRT1 protein affects the acetylation of BMAL1 protein] (PMID 31768571)
- Doxorubicin results in decreased expression of and results in increased acetylation of BMAL1 protein (PMID 31768571)
- Quercetin inhibits the reaction [Doxorubicin results in decreased expression of BMI1 protein] (PMID 24902966)
- [Doxorubicin co-treated with Razoxane] results in increased expression of BNIP1 protein (PMID 12714334)
- PARP1 protein promotes the reaction [Doxorubicin results in increased expression of BNIP3 mRNA] (PMID 19001878)
- [Doxorubicin co-treated with Dexrazoxane] results in decreased expression of BOK mRNA (PMID 26873546)
- [Doxorubicin co-treated with Dexrazoxane] results in increased expression of BPHL mRNA (PMID 26873546)
- Lovastatin inhibits the reaction [Doxorubicin results in increased expression of BRCA2 mRNA] (PMID 22712078)
- [[MT1 protein co-treated with MT2 protein] affects the susceptibility to Doxorubicin] which affects the expression of C1QA mRNA (PMID 21040762)
- C3 gene mutant form results in decreased susceptibility to Doxorubicin (PMID 16951374)
- C3 protein results in increased susceptibility to Doxorubicin (PMID 18039928)
- Caffeine promotes the reaction [Doxorubicin results in increased expression of CALR protein] (PMID 36807623)
- Doxorubicin promotes the reaction [Caffeine results in increased expression of CALR protein] (PMID 36807623)
- Doxorubicin promotes the reaction [CEBPB protein alternative form promotes the reaction [[Chloroquine co-treated with Bortezomib] results in increased expression of CALR protein]] (PMID 30482226)
- [[MT1 protein co-treated with MT2 protein] affects the susceptibility to Doxorubicin] which affects the expression of CAR3 mRNA (PMID 21040762)
- Folic Acid inhibits the reaction [Doxorubicin results in decreased expression of CARNMT1 mRNA] (PMID 28608983)
- CASP1 results in increased susceptibility to Doxorubicin (PMID 9491796)
- [Doxorubicin co-treated with Dexrazoxane] results in decreased expression of CASP1 mRNA (PMID 26873546)
- [Doxorubicin co-treated with Dexrazoxane] results in decreased expression of CASP12 mRNA (PMID 26873546)
- [Doxorubicin co-treated with Dexrazoxane] results in decreased expression of CASP14 mRNA (PMID 26873546)
- 2-(4-morpholinyl)-8-phenyl-4H-1-benzopyran-4-one inhibits the reaction [EPO protein inhibits the reaction [Doxorubicin results in increased activity of CASP3 protein]] (PMID 17928571)
- 3,3'-diindolylmethane inhibits the reaction [Doxorubicin results in increased activity of CASP3 protein] (PMID 38327044)
- 3,3'-diindolylmethane inhibits the reaction [Doxorubicin results in increased cleavage of CASP3 protein] (PMID 38327044)
- 3,8-dihydroxy-6H-dibenzo(b,d)pyran-6-one inhibits the reaction [Doxorubicin results in increased cleavage of CASP3 protein] (PMID 39725191)
- 5,10,15,20-tetrakis(N-methyl-4'-pyridyl)porphyrinato-iron(III) inhibits the reaction [Doxorubicin results in increased cleavage of and results in increased activity of CASP3 protein] (PMID 19286953)
- 5,10,15,20-tetrakis(N-methyl-4'-pyridyl)porphyrinato-iron(III) inhibits the reaction [Doxorubicin results in increased expression of CASP3 mRNA] (PMID 19286953)
- 5-hydroxydecanoic acid inhibits the reaction [Sildenafil Citrate inhibits the reaction [Doxorubicin results in increased activity of CASP3 protein]] (PMID 15811867)
- 6-chloro-2,3,4,9-tetrahydro-1H-carbazole-1-carboxamide inhibits the reaction [Resveratrol inhibits the reaction [Doxorubicin results in increased activity of CASP3 protein]] (PMID 25665036, 26450947)
- acetyl-aspartyl-glutamyl-valyl-aspartal inhibits the reaction [Doxorubicin results in increased activity of CASP3 protein] (PMID 16215684)
- copper (N-2-hydroxyacetophenone)glycinate promotes the reaction [Doxorubicin results in increased activity of CASP3 protein] (PMID 16289015)
- corosolic acid inhibits the reaction [Doxorubicin results in increased expression of CASP3 protein modified form] (PMID 34296331)
- CYP2J2 protein affects the reaction [Doxorubicin results in increased activity of CASP3 protein] (PMID 19429816)
- dicarbine inhibits the reaction [Doxorubicin results in increased activity of CASP3 protein] (PMID 17481927)
- [Doxorubicin co-treated with Razoxane] results in increased activity of CASP3 protein (PMID 12714334)
- Doxorubicin inhibits the reaction [Quercetin results in increased activity of CASP3 protein] (PMID 15538571)
- Doxorubicin promotes the reaction [AZD 6244 results in increased cleavage of CASP3 protein] (PMID 17876044)
- Doxorubicin promotes the reaction [[Bortezomib co-treated with Chloroquine] results in increased cleavage of CASP3 protein] (PMID 30482226)
- Doxorubicin promotes the reaction [Bortezomib results in increased cleavage of CASP3 protein] (PMID 30482226)
- Doxorubicin promotes the reaction [CEBPB protein alternative form promotes the reaction [[Chloroquine co-treated with Bortezomib] results in increased cleavage of CASP3 protein]] (PMID 30482226)
- Doxorubicin promotes the reaction [Chloroquine results in increased cleavage of CASP3 protein] (PMID 30482226)
- Doxorubicin promotes the reaction [Hesperidin results in increased expression of CASP3 mRNA] (PMID 29481770)
- Doxorubicin promotes the reaction [thymoquinone results in increased activity of CASP3 protein] (PMID 34605108)
- Doxorubicin results in increased cleavage of and results in increased activity of CASP3 protein (PMID 18948619, 19286953)
- Doxycycline inhibits the reaction [Doxorubicin results in increased activity of CASP3 protein] (PMID 17673183)
- Doxycycline inhibits the reaction [Doxorubicin results in increased cleavage of CASP3 protein] (PMID 17673183)
- EPO protein inhibits the reaction [Doxorubicin results in increased activity of CASP3 protein] (PMID 17928571)
- Gallic Acid inhibits the reaction [Doxorubicin results in increased cleavage of CASP3 protein] (PMID 36572231)
- Genistein inhibits the reaction [Doxorubicin results in increased expression of CASP3 protein] (PMID 30734460)
- GRK2 promotes the reaction [Doxorubicin results in increased expression of CASP3 protein] (PMID 39914624)
- [Hesperidin co-treated with Doxorubicin] results in increased activity of CASP3 protein (PMID 29481770)
- Meloxicam inhibits the reaction [Doxorubicin results in increased activity of CASP3 protein] (PMID 24799355)
- Micafungin inhibits the reaction [Doxorubicin results in increased activity of CASP3 protein] (PMID 39089415)
- NAD inhibits the reaction [Doxorubicin results in increased activity of CASP3 protein] (PMID 24491677)
- Nanotubes, Carbon promotes the reaction [Doxorubicin results in increased expression of CASP3 protein modified form] (PMID 32068018)
- naringin inhibits the reaction [Doxorubicin results in decreased expression of CASP3 protein] (PMID 36811345)
- OTUD7B protein affects the reaction [Doxorubicin results in increased expression of CASP3 protein] (PMID 36639017)
- PARP1 gene mutant form promotes the reaction [Doxorubicin results in increased activity of CASP3 protein] (PMID 15861398)
- PSMB10 protein inhibits the reaction [Doxorubicin results in increased cleavage of CASP3 protein] (PMID 25896364)
- PSMB8 protein inhibits the reaction [Doxorubicin results in increased cleavage of CASP3 protein] (PMID 25896364)
- PSMB9 protein inhibits the reaction [Doxorubicin results in increased cleavage of CASP3 protein] (PMID 25896364)
- Resveratrol inhibits the reaction [Doxorubicin results in increased activity of CASP3 protein] (PMID 22763982, 25665036, 26450947)
- Sildenafil Citrate inhibits the reaction [Doxorubicin results in increased activity of CASP3 protein] (PMID 15811867)
